A biochemical reaction

[Equation]
ATP + Acetyl-CoA + HCO3- <=> ADP + Orthophosphate + Malonyl-CoA

[Compounds]
- ATP (C00002, C10H16N5O13P3)
- ADP (C00008, C10H15N5O10P2)
- Orthophosphate (C00009, H3PO4)
- Acetyl-CoA (C00024, C23H38N7O17P3S)
- Malonyl-CoA (C00083, C24H38N7O19P3S)
- HCO3- (C00288, HCO3)

[Substrate-product pairs]
- ATP / ADP (RC00002)
- Acetyl-CoA / Malonyl-CoA (RC00040)
- Malonyl-CoA / HCO3- (RC00367)

[Pathways]
- Fatty acid biosynthesis (map00061)
- Mycolic acid biosynthesis (map00074)
- Aflatoxin biosynthesis (map00254)
- Pyruvate metabolism (map00620)
- Propanoate metabolism (map00640)
- Other carbon fixation pathways (map00720)
- Metabolic pathways (map01100)
- Biosynthesis of secondary metabolites (map01110)
- Microbial metabolism in diverse environments (map01120)
- Carbon metabolism (map01200)
- Fatty acid metabolism (map01212)

[Modules]
- Fatty acid biosynthesis, initiation (M00082)
- Hydroxypropionate-hydroxybutylate cycle (M00375)
- 3-Hydroxypropionate bi-cycle (M00376)
- Meromycolic acid biosynthesis, initiation and elongation FAS II (KasA) (M00885)
- Meromycolic acid biosynthesis, initiation and elongation FAS II (KasA and KasB) (M00886)

This reaction is acetyl-CoA:carbon-dioxide ligase (ADP-forming).
KEGG reaction R00742

[Enzymes]
- acetyl-CoA carboxylase (EC 6.4.1.2)

[Orthologs]
- acetyl-CoA carboxylase / biotin carboxylase 2 (ACACB, K01946): human ACACB
- acetyl-CoA carboxylase, biotin carboxylase subunit (accC, K01961): Arabidopsis CAC2; E. coli accC
- acetyl-CoA carboxylase carboxyl transferase subunit alpha (accA, K01962): Arabidopsis CAC3; E. coli accA
- acetyl-CoA carboxylase carboxyl transferase subunit beta (accD, K01963): Arabidopsis accD; E. coli accD
- acetyl-CoA/propionyl-CoA carboxylase (K01964)
- acetyl-CoA carboxylase biotin carboxyl carrier protein (accB, bccP, K02160): Arabidopsis BCCP2, CAC1; E. coli accB
- acetyl-CoA carboxylase / biotin carboxylase 1 (ACACA, K11262): human ACACA, ACACB; budding yeast HFA1, ACC1; Arabidopsis ACC1, ACC2
- acetyl-CoA/propionyl-CoA/long-chain acyl-CoA carboxylase, biotin carboxylase, biotin carboxyl carrier protein (bccA, pccA, K11263)
- acetyl-CoA/propionyl-CoA carboxylase (K15036)
- biotin carboxyl carrier protein (K15037)
- acetyl-CoA/propionyl-CoA carboxylase carboxyl transferase subunit (accD6, K18472)
- acetyl-CoA/propionyl-CoA carboxylase (K18603)
- acetyl-CoA/propionyl-CoA carboxylase (K18604)
- biotin carboxyl carrier protein (K18605)
- acetyl-CoA/propionyl-CoA carboxylase carboxyl transferase subunit (pccB, K19312)
- acetyl-CoA/propionyl-CoA carboxylase, PccX subunit (pccX, K22568)

[Comment]
- two-step reaction (see R04385+R04386)

[Cross-references]
- RHEA: 11311
